Pathway figure: Establishment of a synthesis pathway capable of fueling function-oriented studies: convergent assembly of a PTX2-inspired agent
Paper: Function-Oriented Studies Targeting Pectenotoxin 2: Synthesis of the GH-Ring System and a Structurally Simplified Macrolactone. Natasha F. O’Rourke, et al. Org Lett. 2017 Oct 6;19(19):5154-5157. PMC5633828, F6
